Target: CAMK2B
Organism: Homo sapiens
Identifier: Q13554
Protein name: Calcium/calmodulin-dependent protein kinase type II subunit beta

Regulation collected from pathway and interaction resources:
1. CAMK2B (Calcium/calmodulin-dependent protein kinase type II subunit beta) activates CAMK2B [DIP, HINT, HPRD, Kinexus, PhosphoSite, SIGNOR, dbPTM, iPTMnet; PMID 20668654, 36942575, 36949045, 14565989, 2842767, 3417668, 8443414, 16690701]
2. CALM3 (Calmodulin-3) activates CAMK2B [DIP, HINT, KEGG-MEDICUS, Wang; PMID 20668654, 33961781, 35271311]
3. CALM1 (Calmodulin-1) activates CAMK2B [DIP, KEGG-MEDICUS, Wang; PMID 20668654]
4. CALM2 (Calmodulin-2) activates CAMK2B [DIP, KEGG-MEDICUS, Wang; PMID 20668654]
5. GNRH1 (Progonadoliberin-1) activates CAMK2B [SPIKE; PMID 12810529]
6. PPP2CA (Serine/threonine-protein phosphatase 2A catalytic subunit alpha isoform) acts on CAMK2B [DEPOD; PMID 7798931]
7. PPP2CB (Serine/threonine-protein phosphatase 2A catalytic subunit beta isoform) acts on CAMK2B [DEPOD; PMID 7798931]
8. Signalling regulators without a cited paper, each activates CAMK2B: CALML3, CALML5, CALML6, CAMKK1, CAMKK2, IFNG, IFNGR1, JAK1, JAK2 [Wang]
9. AR (Androgen receptor) regulates transcription of CAMK2B [HTRIdb; PMID 20610535]
10. Small molecules without a cited paper, each acts on CAMK2B: 216239 [CancerDrugsDB]
11. Phosphorylation at Thr287 by CAMK2B [HPRD, KEA, PhosphoSite, SIGNOR; PMID 14565989, 2842767, 3417668, 8443414]
12. Binding partners, no direction known: AP5B1 [HINT, IntAct; PMID 33961781, 25416956]; CAMK2A [HINT, HuRI, IntAct, SPIKE; PMID 17353931, 29426014, 32707033, 33961781, 17145710]; IL1A [Cui2007, Wang]; KRIT1 [Cui2007, Wang]; TNFAIP3 [Cui2007, Wang]

Intercellular roles and location: intracellular, receptor, transmembrane, transmembrane predicted
NetPath pathways: Transforming growth factor beta (TGF-beta) receptor